Reaction: alpha-D-ribose 1-phosphate (MNXM1103205) + 4 H(+) (MNXM1) + AMP (MNXM728294) = ADP-beta-D-ribose (MNXM1104545) + H2O (WATER)
Mass and charge balanced.

The same reaction in each source database:
- KEGG: ADP-ribose + H2O <=> alpha-D-Ribose 1-phosphate + AMP
- MetaCyc: ADP-D-ribose + H2O => AMP + alpha-D-ribose-1-phosphate + 2 H+
- SABIO-RK: H2O + ADPribose = AMP + D-Ribose 1-phosphate
- ModelSEED: H2O + ADPribose = AMP + 2 H+ + Ribose 1-phosphate
- VMH: Water + ADPribose => 2 h + AMP + alpha-D-Ribose 1-phosphate

Names: R01885; RXN-10763.d; ADP-sugar diphosphatase; nucleotide diphosphatase
EC numbers: 3.6.1.21 (ADP-sugar diphosphatase); 3.6.1.9 (nucleotide diphosphatase)
Source identifiers: KEGG R01885, MetaCyc RXN-10763, SABIO-RK 287, ModelSEED rxn01375, ModelSEED rxn28163, VMH ADPRDPTS
MetaNetX MNXR132688
